Relations of Homo sapiens ARL13A in Comparative Toxicogenomics Database, through Pathway Commons

ARL13A is affected by N(alpha)-methyl-L-tryptophan [PMID 31054353]; aristolochic acid A [PMID 33212167]; paracetamol [PMID 26690555].